TMEM160
Organism: Homo sapiens
Identifier: Q9NX00
Protein name: Transmembrane protein 160

Regulation collected from pathway and interaction resources:
1. ESR1 (Estrogen receptor) regulates transcription of TMEM160 [HTRIdb; PMID 18414489]
2. MYC (Myc proto-oncogene protein) regulates transcription of TMEM160 [HTRIdb; PMID 18414489]
3. Binding partners, no direction known: GABARAPL1 [SPIKE; PMID 20562859]; MAP1LC3A [SPIKE; PMID 20562859]

Intercellular roles and location: intracellular, transmembrane